Cyclic Guanosine Monophosphate Modulates Locomotor Acceleration Induced by Nitric Oxide but not Serotonin in Clione limacina Central Pattern Generator Swim Interneurons
Cyclic Guanosine Monophosphate Modulates Locomotor Acceleration Induced by Nitric Oxide but not Serotonin in Clione limacina Central Pattern Generator Swim Interneurons. Thomas J Pirtle, et al. Integr Org Biol. 2021;3(1):obaa045. PMC7884873, F8

Both 5HT creatinine complex (1; 5HT) and the NO donor DEANO (2; NO) increased the fictive locomotor frequency recorded from Pd-7 swim interneurons that comprise the Clione locomotor CPG and control the dorsal movement of the parapodia during swimming. Each action potential of a Pd-7 swim interneuron synaptically produces a single burst of action potentials in synergistic motoneurons, and each burst of action potentials produced by the motoneuron contributes to the contraction of synergistic muscle fibers in the parapodia. Thus, the increase in action potential frequency in Pd-7 swim interneurons directly correlates to the frequency of parapodial movements. Application of the cGMP analog, 8-Br-cGMP (4) increased swim frequency. Hence, we hypothesize that 5HT and NO may produce their effects on Pd-7 swim interneurons through a common signaling pathway mediated by cGMP or alternatively through separate, but parallel pathways that converge to produce a common result. Our data suggest the later hypothesized mechanism. ODQ (3), an inhibitor of sGC, the enzyme that synthesizes cGMP from GTP, when applied inhibited NO-induced but not 5HT-induced swim acceleration (these results are shown in ). Similarly, 5HT is capable of inducing swim acceleration when the PKG inhibitor, Rp-8-Br-PET-cGMP (5) is applied, indicating that 5HT contributes to swim acceleration without the activation of PKG. It is unknown what signaling mechanism mediates 5HT-induced swim acceleration (?), and experiments are planned to elucidate these details. Because the effect of 5HT is blocked by the 5HT antagonist, mianserin, the most likely serotonin receptor involved is the 5HT2-like receptor, a metabotropic receptor that is linked to phospholipase C signal transduction mechanisms (). While our results show that 5HT is capable of inducing swim acceleration independently of cGMP there remains the possibility of cross-talk between the serotonergic and nitrergic signaling (;).
